maltol
Bos taurus, Comparative Toxicogenomics Database, MeSH C008316

Interactions in context:
- maltol inhibits the reaction [gamma-Aminobutyric Acid results in increased activity of [GABRA1 protein binds to GABRB1 protein]] (PMID 14664509)
